G3BP1: innate immunity interactions
Curated in InnateDB. Organism: Homo sapiens.

- APP interacts with G3BP1 (physical association). protein array, PMID 21832049
- Complex of 3 interactors (physical association). pull down, PMID 25784705
- Complex of 4 interactors (physical association). anti bait coimmunoprecipitation, epithelial cell, cervical cancer cell line, PMID 22912779
- ELAVL1 interacts with G3BP1 (physical association; G3BP1 rna). anti bait coimmunoprecipitation, epithelial cell, cervical cancer cell line, PMID 19322201
- G3BP1 physically interacts with PRKRA (physical interaction). pull down, PMID 25784705
- IL13 interacts with G3BP1 (physical association; IL13 dna). affinity chromatography technology, T cell, T-lymphocyte cell line, PMID 20051514
- ISG15 interacts with G3BP1 (physical association). affinity chromatography technology, PMID 16009940; unspecified method, epithelial cell, cervical cancer cell line, PMID 16009940
- RNF2 interacts with G3BP1 (physical association). anti bait coimmunoprecipitation, epithelial cell, prostate gland, PMID 24457600; affinity chromatography technology, PMID 24457600